7,8-dihydroneopterin triphosphate biosynthesis in Staphylococcus aureus (strain Mu3 / ATCC 700698)

Class: Cofactor biosynthesis

Sub-pathway: 7,8-dihydroneopterin triphosphate from GTP
Step 1 of 1: GTP cyclohydrolase FolE2, gene folE2 (SAHV_0564), UniProt A7WZ02, EC 3.5.4.16
  GTP + H2O = 7,8-dihydroneopterin 3'-triphosphate + formate + H(+) [RHEA:17473]
  Evidence for the pathway: by sequence model
